Pathway figure: A Newton Cooperative Genetic Algorithm Method for In Silico Optimization of Metabolic Pathway Production
Paper: A Newton Cooperative Genetic Algorithm Method for In Silico Optimization of Metabolic Pathway Production. Mohd Arfian Ismail, et al. PLoS One. 2015;10(5):e0126199. PMC4427276, F5

Caption: . Anaerobic fermentation pathway in S. cerevisiae.
